Organism: Alkalilimnicola ehrlichii (strain ATCC BAA-1101 / DSM 17681 / MLHE-1)

Sub-pathway: sulfite from sulfate
Step 1 of 3: Sulfate adenylyltransferase subunit 2 1, gene cysD1 (Mlg_1261), UniProt Q0A977, EC 2.7.7.4
  sulfate + ATP + H(+) = adenosine 5'-phosphosulfate + diphosphate [RHEA:18133]
  Evidence for the pathway: by sequence model
Step 1 of 3: Sulfate adenylyltransferase subunit 2 2, gene cysD2 (Mlg_2344), UniProt Q0A653, EC 2.7.7.4
  sulfate + ATP + H(+) = adenosine 5'-phosphosulfate + diphosphate [RHEA:18133]
  Evidence for the pathway: by sequence model
Step 3 of 3: Phosphoadenosine 5'-phosphosulfate reductase, gene cysH (Mlg_2114), UniProt Q0A6T1, EC 1.8.4.8
  [thioredoxin]-disulfide + sulfite + adenosine 3',5'-bisphosphate + 2 H(+) = [thioredoxin]-dithiol + 3'-phosphoadenylyl sulfate [RHEA:11724]
  Location: Cytoplasm
  Evidence for the pathway: by sequence model

Pathway: hydrogen sulfide biosynthesis (sulfur metabolism) in Alkalilimnicola ehrlichii (strain ATCC BAA-1101 / DSM 17681 / MLHE-1).
